Causal activity model. Organism: Mus musculus.

1. activity of Abcc1 [mutant phenotype: PMID 16458308]
   is causally upstream of or within step 2 (response to toxic substance) [mutant phenotype: PMID 16458308]
2. response to toxic substance
   occurs in: embryonic fibroblast [PMID 16458308]
   unconjugated bilirubin
3. activity of Abcc1 [mutant phenotype: PMID 16458308]
   is causally upstream of or within step 4 (pigment accumulation) [mutant phenotype: PMID 16458308]
4. pigment accumulation
   unconjugated bilirubin
5. activity of Abcc1 [mutant phenotype: PMID 16458308]
   is causally upstream of or within step 6 (bilirubin transport) [mutant phenotype: PMID 16458308]
6. bilirubin transport
   occurs in: embryonic fibroblast [PMID 16458308]

Gene products: Abcc1

Model: Abcc1 mouse PMID:16458308